A compound

Properties:
  Formula: C40H56O2
  Exact mass: 568.4280
  Mol weight: 568.87

Reactions:
  alpha-Carotene <=> this compound (R06964)
  Zeinoxanthin + [Reduced NADPH---hemoprotein reductase] + Oxygen <=> this compound + [Oxidized NADPH---hemoprotein reductase] + H2O (R07531, EC 1.14.14.158)
  alpha-Cryptoxanthin + 2 Reduced ferredoxin + H+ + Oxygen <=> this compound + 2 Oxidized ferredoxin + H2O (R07851, EC 1.14.15.24)
  this compound <=> meso-Zeaxanthin (R12003, EC 5.3.3.22)

Pathways:
  Carotenoid biosynthesis (map00906)
  Biosynthesis of terpenoids and steroids (map01062)
  Metabolic pathways (map01100)
  Biosynthesis of secondary metabolites (map01110)

Modules:
  Lutein biosynthesis, plants, lycopene => this compound (M01040)

Classification:
  Lipids > PR  Prenol lipids > PR01 Isoprenoids > PR0107 C40 isoprenoids (tetraterpenes)
  Phytochemical compounds > Terpenoids > Carotenoids and apocarotenoids > Carotenoids
  Secondary metabolites in pathway maps [br08011.html] > Biosynthetic pathways and modules of secondary metabolites

This compound is Lutein.
KEGG compound C08601
Also called: Xanthophyll

Cross-references:
  CAS: 127-40-2
  PubChem: 10794
  ChEBI: 28838
  LIPIDMAPS: LMPR01070030 LMPR01070043 LMPR01070274
  KNApSAcK: C00003776
  J-GLOBAL: J5.394E
